# ZKSCAN4 (zinc finger with KRAB and SCAN domains 4)

Organism: Homo sapiens
Source: CollecTRI
Content: signed transcription factor to target gene interactions collected from curated and text-mined resources

Repressed targets (2):
- EP300 (EP300 lysine acetyltransferase): GEREDB; PMID 17910948
- MDM2 (MDM2 proto-oncogene): GEREDB; PMID 17910948
